Prc1 (MGI:MGI:1858961)
Organism: Mus musculus
Type: Gene Ontology causal activity model

Annotated activities:
- Prc1 acts causally upstream of or within microtubule bundle formation [PMID 26671463]
- Prc1 acts causally upstream of or within cytokinesis [PMID 10727870]
Other statements:
- Prc1 (located in spindle) [PMID 10727870]